Neuroprotection and the PI3K/AKT/PTEN/GSK-3B pathway and SODs
Implications of PI3K/AKT/PTEN Signaling on Superoxide Dismutases Expression and in the Pathogenesis of Alzheimer’s Disease. Satoru Matsuda, et al. Diseases. 2018 Jun;6(2):28. PMC6023281, F3

Implication of SODs in the neuroprotection against Alzheimer’s disease via the signaling of PI3K/AKT/PTEN/GSK-3β pathway, and examples of molecules known to act on the regulatory pathways are shown. PI3K/AKT/PTEN/GSK-3β pathway and SODs may contribute to neuroprotection in AD. Hammerheads mean inhibition. Note that some critical events have been omitted for clarity

Automatic matches of the figure's words to Homo sapiens gene names (unchecked): PTEN, GSK3B, MAF
